Protein: ITIH2 (inter-alpha-trypsin inhibitor heavy chain 2)
Species: Homo sapiens
Database: PhosphoSitePlus regulatory sites
Protein type: Inhibitor; Secreted; Secreted, signal peptide
UniProt: P19823

Modified sites with a known effect (1):
- S60 phosphorylation: QRSLPGEsEEMMEEV | process: carcinogenesis, induced | PMID 36114575
